# (Gal)3 (GalNAc)1 (Glc)1 (GlcNAc)1 (LFuc)1 (Cer)1
KEGG glycan G05174

Properties
Mass: 1201.1 (Cer)
Composition: (Gal)3 (GalNAc)1 (Glc)1 (GlcNAc)1 (LFuc)1 (Cer)1

Cross-references
CCSD
GlyTouCan: G06850AE
JCGGDB: JCGG-STR000039
LipidBank: GSG1415
